ModelSEED biochemistry: compounds

DNA-pyrimidines (cpd37135): formula C9H12N2O10P2R4, charge -2; SMILES *OP(=O)([O-])OC[C@H]1O[C@@H](N2CC(*)C(*)NC2=O)C[C@@H]1OP(=O)([O-])O*; synonyms a DNA pyrimidine; a pyrimidine nucleoside in DNA; MetaCyc DNA-pyrimidines; reaction: hn + Nonadjacent-pyrimidine-dimer-in-DNA <=> 2 DNA-pyrimidines (rxn43754)
AcPIM6 (cpd37137): formula C48H75O44PR3, charge -1; SMILES *C(=O)OC[C@H](COP(=O)([O-])O[C@@H]1[C@H](O[C@H]2O[C@H](COC(*)=O)[C@@H](O)[C@H](O)[C@@H]2O)[C@H](O)[C@@H](O)[C@H](O)[C@H]1O[C@H]1O[C@H](CO[C@H]2O[C@H](CO[C@H]3O[C@H](CO)[C@@H](O)[C@H](O)[C@@H]3O[C@H]3O[C@H](CO)[C@@H](O)[C@H](O)[C@@H]3O[C@H]3O[C@H](CO)[C@@H](O)[C@H](O)[C@@H]3O)[C@@H](O)[C@H](O)[C@@H]2O)[C@@H](O)[C@H](O)[C@@H]1O)OC(*)=O; synonyms a 2-O-(6-O-acyl-alpha-D-mannosyl)-6-O-[alpha-D-mannosyl-(1->2)-alpha-D-mannosyl-(1->2)-alpha-D-mannosyl-(1->6)-alpha-D-mannosyl-(1->6)-alpha-D-mannosyl]-1-phosphatidyl-1D-myo-inositol; MetaCyc AcPIM6; reaction: beta-D-Mannosylphosphodecaprenol + AcPIM5 <=> H+ + Decaprenol phosphate + AcPIM6 (rxn42475)
C40-phthioceranyl-PKS2 (cpd37140): formula C54H104N3O9PR2S, charge 0; SMILES *[NH2+][C@@H](COP(=O)([O-])OCC(C)(C)[C@@H](O)C(=O)NCCC(=O)NCCSC(=O)[C@@H](C)C[C@@H](C)C[C@@H](C)C[C@@H](C)C[C@@H](C)C[C@@H](C)C[C@@H](C)C[C@@H](C)CCCCCCCCCCCCCCCC)C(*)=O; synonyms O-(S-C40-phthioceranylpantetheine-4'-phosphoryl)-L-serine residue; a C40-phthioceranyl-[(hydroxy)phthioceranic acid synthase]; MetaCyc C40-phthioceranyl-PKS2; ChEBI 142472; reaction: 16 NADPH + 24 H+ + 8 D-methylmalonyl-CoA + Palmitoyl-ACP <=> 8 H2O + 16 NADP + 8 CoA + 8 CO2 + C40-phthioceranyl-PKS2 (rxn48427)
VLC-alcohol-LC-acyl-ester (cpd37141): formula C36H70O2R2, charge 0; SMILES *CCCCCCCCCCCCCCCCCCCCCCCOC(=O)CCCCCCCCCCCC*; synonyms a very-long-chain alcohol--long-chain acyl wax ester; MetaCyc VLC-alcohol-LC-acyl-ester; reaction: Very-Long-Chain-Alcohols + Long-Chain-Acyl-CoAs <=> CoA + VLC-alcohol-LC-acyl-ester (rxn41957)
Nucleoside-3-5-bisphosphate (cpd37146): formula C5H6O9P2R2, charge -4; SMILES *[C@@H]1[C@H](OP(=O)([O-])[O-])[C@@H](COP(=O)([O-])[O-])O[C@H]1*; synonyms a nucleoside 3',5'-bisphosphate; MetaCyc Nucleoside-3-5-bisphosphate; reaction: H2O + Nucleoside-3-5-bisphosphate <=> Phosphate + Nucleoside-Monophosphates (rxn46371)
S-CD-S-SP-Complex (cpd37147): synonyms an S-sulfanyl-[cysteine desulfurase]-S-sulfanyl-[disordered-form scaffold protein] complex; MetaCyc S-CD-S-SP-Complex; reaction: S-CD-S-SP-Complex <=> CD-2S-SP-Complex (rxn43026)
1-stearidonoyl-L-Phosphatidate (cpd37150): formula C22H32O8PR, charge -2; SMILES *C(=O)O[C@H](COC(=O)CCCC/C=C\C/C=C\C/C=C\C/C=C\CC)COP(=O)([O-])[O-]; synonyms a 1-stearidonoyl 2-acyl-sn-glycerol 3-phosphate; MetaCyc 1-stearidonoyl-L-Phosphatidate; reaction: O2 + 2 H+ + 2 Reduced-ferredoxins + 1-gamma-Linolenoyl-L-Phosphatidate <=> 2 H2O + 2 Oxidized-ferredoxins + 1-stearidonoyl-L-Phosphatidate (rxn46334)
L-alanyl-L-glutamyl-L-alanyl-AmbE (cpd37151): formula C25H43N6O13PR2S, charge 0; SMILES *[NH2+][C@@H](COP(=O)([O-])OCC(C)(C)[C@@H](O)C(=O)NCCC(=O)NCCSC(=O)[C@H](C)NC(=O)[C@H](CCC(=O)[O-])NC(=O)[C@H](C)[NH3+])C(*)=O; synonyms L-alanyl-L-glutamyl-L-alanyl--[AmbE non-ribosomal peptide synthase]; MetaCyc L-alanyl-L-glutamyl-L-alanyl-AmbE; reaction: L-alanyl-L-glutamyl-L-alanyl-AmbE <=> L-alanyl-AMB-L-alanyl-AmbE (rxn45506)
Mycolipanoyl-MSL3 (cpd37154): formula C40H75N3O9PR3S, charge 0; SMILES *CCCCCCCCCCCCCCCCC[C@H](C)C[C@H](C)C[C@H](C)C(=O)SCCNC(=O)CCNC(=O)[C@H](O)C(C)(C)COP(=O)([O-])OC[C@H]([NH2+]*)C(*)=O; synonyms a mycolipanoyl-[mycolipanoic acid synthase]; MetaCyc Mycolipanoyl-MSL3; reaction: H2O + Mycolipanoyl-MSL3 <=> H+ + ACP + Mycolipanoic-Acids (rxn46495)
N-terminal-N-Ac-L-cysteine (cpd37156): formula C5H8NO2RS, charge 0; SMILES *C(=O)[C@H](CS)NC(C)=O; synonyms N-terminal N(alpha)-acetyl-L-cysteine residue; a [protein] N-terminal Nalpha-acetyl-L-cysteine; an N-terminal Nalpha-acetyl-L-cysteinyl-[protein]; MetaCyc N-terminal-N-Ac-L-cysteine; ChEBI 133372; reaction: Acetyl-CoA + N-terminal-L-cysteine <=> CoA + H+ + N-terminal-N-Ac-L-cysteine (rxn45056)
Protein-L-Ser-or-L-Thr-L-Pro (cpd37159): formula C8H12N2O3R3, charge 1; SMILES *[NH2+][C@H](C(=O)N1CCC[C@H]1C(*)=O)C(*)O; synonyms a protein containing an (L-serine/L-threonine)-L-proline motif; MetaCyc Protein-L-Ser-or-L-Thr-L-Pro; reaction: ATP + Protein-L-Ser-or-L-Thr-L-Pro <=> ADP + H+ + Protein-L-Ser-or-L-Thr-P-L-Pro (rxn44102)
2S-3S-Flavan-3-ols (cpd37160): formula C15H5O2R9, charge 0; SMILES *c1c(*)c(*)c([C@@H]2Oc3c(*)c(*)c(*)c(*)c3C[C@@H]2O)c(*)c1*; synonyms a (2S,3S)-flavan-3-ol; MetaCyc 2S-3S-Flavan-3-ols; reaction: 2 NADP + 2S-3S-Flavan-3-ols <=> 2 NADPH + 2 H+ + 3-OH-Anthocyanidins (rxn40568)
Peptide-with-N-terminal-Alanine (cpd37165): formula C5H9N2O2R2, charge 1; SMILES *C(=O)[C@H](*)NC(=O)[C@H](C)[NH3+]; synonyms a peptide with L-alanine at the N-terminal; a peptide with an N-terminal L-alanine; MetaCyc Peptide-with-N-terminal-Alanine; reaction: H2O + Peptide-with-N-terminal-Alanine <=> L-Alanine + N-Terminal amino acid (rxn40607)
Phenolphthiodiolenone-A (cpd37167): formula C31H52O4R, charge 0; SMILES CCC(=O)/C(C)=C/CCC[C@@H](O)C[C@H](O)CCCCCCCCCCCCC*c1ccc(O)cc1; synonyms a phenolphthiodiolenone A; MetaCyc Phenolphthiodiolenone-A; reaction: H+ + Phenolcarboxyphthiodiolenones <=> CO2 + Phenolphthiodiolenone-A (rxn47515)
Flavanols (cpd37172): synonyms a flavanol; a hydroxyflavan; MetaCyc Flavanols; reaction: H2O + Flavonol-3-O-B-D-Glucosides <=> D-Glucose + Flavanols (rxn46940)
CPD-20643 (cpd37173): formula C10H15N5O4R, charge 1; SMILES *[C@H](NC(=O)[C@@H]([NH3+])Cc1c[nH]c[nH+]1)C(=O)NCC(=O)[O-]; synonyms His-Xaa-Gly; a histidyl-L-aminoacyl-glycine tripeptide; MetaCyc CPD-20643; reaction: H2O + CPD-20642 <=> H+ + 5-Oxoproline + CPD-20643 (rxn46774)
Receptor-protein-Ser-or-Thr (cpd37176): formula C3H5NO2R3, charge 1; SMILES *[NH2+][C@H](C(*)=O)C(*)O; synonyms a [receptor protein] Ser/Thr; a [receptor protein]-(L-serine/L-threonine); a [receptor protein]-L-serine/L-threonine; MetaCyc Receptor-protein-Ser-or-Thr; reaction: ATP + Receptor-protein-Ser-or-Thr <=> ADP + H+ + Receptor-Protein-Ser-or-Thr-phosphate (rxn44682)
D-Glyceryl-ACP (cpd37177): formula C17H30N2O11PR2S, charge 0; SMILES *[NH2+][C@@H](COP(=O)([O-])OCC(C)(C)[C@@H](O)C(=O)NCCC(=O)NCCSC(=O)[C@H](O)CO)C(*)=O; synonyms a D-glyceryl-[acp]; MetaCyc D-Glyceryl-ACP; reaction: NAD + D-Glyceryl-ACP <=> NADH + H+ + 2-hydroxy-3-oxopropanoyl-ACP (rxn45307)
S-palmitoyl-L-cysteine-in-proteins (cpd37178): formula C19H36NO2R2S, charge 1; SMILES *[NH2+][C@@H](CSC(=O)CCCCCCCCCCCCCCC)C(*)=O; synonyms S-palmitoyl-L-cysteine residue; a [protein]-S-palmitoyl-L-cysteine; a palmitoylated protein; MetaCyc S-palmitoyl-L-cysteine-in-proteins; ChEBI 74151; reaction: Palmitoyl-CoA + PROT-CYS <=> CoA + S-palmitoyl-L-cysteine-in-proteins (rxn45003)
Receptor-Protein-Ser-or-Thr-phosphate (cpd37182): formula C3H4NO5PR3, charge -1; SMILES *[NH2+][C@H](C(*)=O)C(*)OP(=O)([O-])[O-]; synonyms a [receptor protein] (L-serine/L-threonine) phosphate; MetaCyc Receptor-Protein-Ser-or-Thr-phosphate; reaction: ATP + Receptor-protein-Ser-or-Thr <=> ADP + H+ + Receptor-Protein-Ser-or-Thr-phosphate (rxn44682)
S18-N-terminal-L-alanine (cpd37184): formula C3H7NOR, charge 1; SMILES *C(=O)[C@H](C)[NH3+]; synonyms an N-terminal L-alanyl-[S18 protein of 30S ribosome]; MetaCyc S18-N-terminal-L-alanine; reaction: Acetyl-CoA + S18-N-terminal-L-alanine <=> CoA + H+ (rxn43107)
N-Ac-L-methionyl-L-alanyl-Protein (cpd37185): formula C10H17N2O3RS, charge 0; SMILES *C(=O)[C@H](C)NC(=O)[C@H](CCSC)NC(C)=O; synonyms Ac-Met-Ala residue; N-acetylmethionylalanyl residue; N-terminal N(alpha)-acetyl-L-methionyl-L-alanine residue; an N-terminal-Nalpha-acetyl-L-methionyl-L-alanyl-[protein]; MetaCyc N-Ac-L-methionyl-L-alanyl-Protein; ChEBI 133399
Carboxymethylcellulose (cpd37186): formula C32H44O27R2, charge -4; SMILES *[C@H]1[C@H](O)[C@@H](O)[C@H](O[C@H]2[C@H](OCC(=O)[O-])[C@@H](O)[C@H](O[C@H]3[C@H](O)[C@@H](OCC(=O)[O-])[C@H](O[C@H]4[C@H](O)[C@@H](O)[C@H](*)O[C@@H]4COCC(=O)[O-])O[C@@H]3CO)O[C@@H]2CO)O[C@@H]1COCC(=O)[O-]; synonyms (carboxymethyl)cellulose; CMC; E466; cellulose gum; MetaCyc Carboxymethylcellulose; reaction: H2O + Carboxymethylcellulose <=> 2 CMC-dextrins (rxn42337)
a-thymine-in-DNA (cpd37187): formula C10H12N2O11P2R2, charge -2; SMILES *OP(=O)([O-])OC[C@H]1O[C@@H](n2cc(C)c(=O)[nH]c2=O)C[C@@H]1OP(=O)([O-])O*; synonyms a thymine in DNA; MetaCyc a-thymine-in-DNA; reaction: PROT-CYS + CPD-19186 <=> Protein-S-methyl-L-cysteine + a-thymine-in-DNA (rxn43520)
Flavan-4-ols (cpd37188): formula C15H4O2R10, charge 0; SMILES *c1c(*)c(*)c([C@H]2Oc3c(*)c(*)c(*)c(*)c3C(O)C2*)c(*)c1*; synonyms a flavan-4-ol; MetaCyc Flavan-4-ols; reaction: NADP + Flavan-4-ols <=> NADPH + H+ + FLAVANONES (rxn43307)
Ganglioside-GM4 (cpd37189): formula C36H62N2O16R, charge -1; SMILES *C(=O)N[C@@H](CO[C@@H]1O[C@H](CO)[C@H](O)[C@H](O[C@@]2(C(=O)[O-])C[C@H](O)[C@@H](NC(C)=O)[C@H]([C@H](O)[C@H](O)CO)O2)[C@H]1O)[C@H](O)/C=C/CCCCCCCCCCCCC; synonyms I3Neu5AcalphaGalCer; Neu5Acalpha(2-)3Galbeta1Cer; a ganglioside GM4; MetaCyc Ganglioside-GM4; reaction: CMP-N-acetylneuraminate + A-GALACTOSYLCERAMIDE <=> CMP + H+ + Ganglioside-GM4 (rxn44606)
Man-13-Man-12-Man-12-Man-Proteins (cpd37191): formula C27H45NO22R3, charge 1; SMILES *[NH2+][C@H](C(*)=O)C(*)O[C@H]1O[C@H](CO)[C@@H](O)[C@H](O)[C@@H]1O[C@H]1O[C@H](CO)[C@@H](O)[C@H](O)[C@@H]1O[C@H]1O[C@H](CO)[C@@H](O)[C@H](O[C@H]2O[C@H](CO)[C@@H](O)[C@H](O)[C@@H]2O)[C@@H]1O; synonyms an alpha-D-Man-(1->3)-alpha-D-Man-(1->2)-alpha-D-Man-(1->2)-alpha-D-Man-3-O-(Ser/Thr)-[protein]; MetaCyc Man-13-Man-12-Man-12-Man-Proteins; reaction: GDP-mannose + Man-13-Man-12-Man-12-Man-Proteins <=> GDP + H+ (rxn44703)
N-Ac-L-methionyl-L-phenylalanyl-Protein (cpd37192): formula C16H21N2O3RS, charge 0; SMILES *C(=O)[C@H](Cc1ccccc1)NC(=O)[C@H](CCSC)NC(C)=O; synonyms Ac-Met-Phe residue; N-acetylmethionylphenylalanyl residue; N-terminal N(alpha)-acetyl-L-methionyl-L-phenylalanine residue; a [protein]-N-terminal-Nalpha-acetyl-L-methionyl-L-phenylalanine; an N-terminal Nalpha-acetyl-L-methionyl-L-phenylalanyl-[protein]; MetaCyc N-Ac-L-methionyl-L-phenylalanyl-Protein; ChEBI 133382
D-aminoacyl-tRNAs (cpd37193): formula C30H37N12O22P3R2, charge -2; SMILES *OP(=O)([O-])OC[C@H]1O[C@@H](n2ccc(N)nc2=O)[C@H](O)[C@@H]1OP(=O)([O-])OC[C@H]1O[C@@H](n2ccc(N)nc2=O)[C@H](O)[C@@H]1OP(=O)([O-])OC[C@H]1O[C@@H](n2cnc3c(N)ncnc32)[C@H](OC(=O)[C@@H](*)[NH3+])[C@@H]1O; synonyms a D-aminoacyl-[tRNA]; MetaCyc D-aminoacyl-tRNAs; reaction: H2O + D-aminoacyl-tRNAs <=> D-Amino-Acids + tRNAs (rxn45352)
Globo-H (cpd37199): formula C57H99N2O32R, charge 0; SMILES *C(=O)N[C@@H](CO[C@@H]1O[C@H](CO)[C@@H](O[C@@H]2O[C@H](CO)[C@H](O[C@H]3O[C@H](CO)[C@H](O)[C@H](O[C@@H]4O[C@H](CO)[C@H](O)[C@H](O[C@@H]5O[C@H](CO)[C@H](O)[C@H](O)[C@H]5O[C@H]5O[C@@H](C)[C@@H](O)[C@@H](O)[C@@H]5O)[C@H]4NC(C)=O)[C@H]3O)[C@H](O)[C@H]2O)[C@H](O)[C@H]1O)[C@H](O)/C=C/CCCCCCCCCCCCC; synonyms globo H; MetaCyc Globo-H; reaction: GDP-beta-L-fucose + SSEA3 <=> GDP + H+ + Globo-H (rxn41864)
Core6 (cpd37201): formula C19H31N3O12R3, charge 1; SMILES *[NH2+][C@H](C(*)=O)C(*)O[C@H]1O[C@H](CO[C@@H]2O[C@H](CO)[C@@H](O)[C@H](O)[C@H]2NC(C)=O)[C@H](O)[C@H](O)[C@H]1NC(C)=O; synonyms N-acetyl-beta-D-glucosaminyl-(1->6)-N-acetyl-alpha-D-galactosaminyl-[glycoprotein]; N-acetyl-beta-D-glucosaminyl-1,6-N-acetyl-D-galactosaminyl-R; N-acetyl-beta-D-glucosaminyl-1,6-N-acetyl-D-galactosaminyl-[glycoprotein]; an N-acetyl-beta-D-glucosaminyl-(1->6)-N-acetyl-alpha-D-galactosaminyl-[protein]; core 6; MetaCyc Core6; reaction: H2O + Core6 <=> N-Acetyl-D-chondrosamine + D-Gal-NAc--Glycoproteins (rxn45315)